Candidate Homo sapiens genes, from OCR of the figure and alias matching: LATS1, LPA, MST1

Caption: Structure of the known activators of YAP/TAZ–TEAD transcriptional activity.
Paper: Crosstalk between the Hippo Pathway and the Wnt Pathway in Huntington’s Disease and Other Neurodegenerative Disorders. Pasquale Sileo, et al. Cells. 2022 Nov;11(22):3631. PMC9688160, F4
Pathway figure: Crosstalk between the Hippo Pathway and the Wnt Pathway in Huntington’s Disease and Other Neurodegenerative Disorders
